Protein-Serines (cpd27956) in ModelSEED biochemistry

formula C3H6NO2R2, charge 1; SMILES *[NH2+]C(CO)C(*)=O

Synonyms: a [protein]-serine

MetaCyc Protein-Serines

Consumed in:
- GDP-beta-L-fucose + Protein-Serines <=> GDP + H+ + L-fucose-protein-serine (rxn17570, EC 2.4.1.221)
- Charged-GLT-tRNAs + Protein-Serines <=> L-Glutamate + H+ + GLT-tRNAs + Thyroglobulin-aminoacrylates (rxn58308)
- H+ + Charged-GLT-tRNAs + Protein-Serines <=> GLT-tRNAs + a [protein]-3-O-(L-glutamyl)-L-serine (rxn60521)